AMP biosynthesis via de novo pathway in Flavobacterium johnsoniae (strain ATCC 17061 / DSM 2064 / JCM 8514 / BCRC 14874 / CCUG 350202 / NBRC 14942 / NCIMB 11054 / UW101) (Cytophaga johnsonae)

Class: Purine metabolism

Sub-pathway: AMP from IMP
Step 1 of 2: Adenylosuccinate synthetase, gene purA (Fjoh_2221), UniProt A5FHR3, EC 6.3.4.4
  IMP + L-aspartate + GTP = N(6)-(1,2-dicarboxyethyl)-AMP + GDP + phosphate + 2 H(+) [RHEA:15753]
  Cofactors: Mg(2+)
  Location: Cytoplasm
  Evidence for the pathway: by sequence model
